Organism: Saccharomyces cerevisiae S288C
Source: YHTP2008, clusters from affinity purification and mass spectrometry

Subunits:
CYR1
SRV2

Related known complex: adenylyl cyclase complex

Complex: High-throughput cluster 365